A KEGG ortholog group

## Pathways
* MicroRNAs in cancer (map05206)

## Functional classification
* KEGG Orthology (KO) > Brite Hierarchies > Protein families: signaling and cellular processes > Exosome
* KEGG Orthology (KO) > Brite Hierarchies > RNA family > Non-coding RNAs
* Exosome > Exosomal RNA > Exosomal RNA of breast milk
* Exosome > Exosomal RNA > Exosomal RNA of lung cancer cells
* Non-coding RNAs > Other eukaryotic RNA > Micro RNA

Name of this ortholog: microRNA 181
KEGG ortholog K17025
Symbol: MIR181

## Genes in model organisms
* Homo sapiens (human): MIR181A2, MIR181B1, MIR181B2, MIR181C, MIR181A1, MIR181D
* Mus musculus (house mouse): Mir181d, Mir181a-2, Mir181c, Mir181b-1, Mir181b-2, Mir181a-1
* Rattus norvegicus (rat): Mir181b1, Mir181b2, Mir181a-1, Mir181c, Mir181d, Mir181a2
* Danio rerio (zebrafish): mir181a-1, mir181c, mir181b-1, mir181b-2, mir181a-2, mir181a-4, mir181a-3, mir181a-5, mir181b-3, mir181d

## References
* Ouyang YB et al. miR-181 targets multiple Bcl-2 family members and influences apoptosis and mitochondrial function in astrocytes. Mitochondrion 12:213-9 (2012) doi:10.1016/j.mito.2011.09.001
